Methanogenesis from trimethylamine in Methanosarcina thermophila

Class: One-carbon metabolism

Member: Trimethylamine methyltransferase MttB, gene mttB, UniProt Q9P995, EC 2.1.1.250
  Co(I)-[trimethylamine-specific corrinoid protein] + trimethylamine + H(+) = methyl-Co(III)-[trimethylamine-specific corrinoid protein] + dimethylamine [RHEA:39287]
